Effect of gender on metabolic pathway changes in different brain regions of mice
Sex-specific metabolic alterations in the type 1 diabetic brain of mice revealed by an integrated method of metabolomics and mixed-model. Qiaoying Jiang, et al. Comput Struct Biotechnol J. 2020;18:2063-2074. PMC7419581, Fig. 5

The effect of gender on metabolic pathway changes in different brain regions of mice. Metabolites showing a statistically significant gender effect (P < 0.05) were highlighted in metabolic pathways and colored according to their fold changes (male/female). Metabolite abbreviation: ADP, adenosine diphosphate; Ala, alanine; AMP, adenosine monophosphate; Asp, aspartate; Cho, choline; Cre/pCre, creatine/phosphocreatine; GABA, γ-Aminobutyric acid; Gln, glutamine; Glu, glutamate; Gly, glycine; IMP, inosine monophosphate; Ino, inosine; Lac, lactate; Myo, myo-inositol; NAA, N-acetylaspartate; NAD+, nicotinamide adeninedinucleotide; Suc, succinate; Tau, taurine. Brain regions: Hip, hippocampus; Cor, cortex; Cer, cerebellum; Str, Striatum; Hyp, hypothalamus; Mid, midbrain. (For interpretation of the references to colour in this figure legend, the reader is referred to the web version of this article.)
